MNXR150080: naringenin,NADPH:oxygen oxidoreductase (isoflavanone-forming)

Reaction: H(+) + O2 + (2S)-naringenin + NADPH = (2R,3S)-2,4',5,7-tetrahydroxyisoflavanone + NADP(+) + H2O
Mass and charge balanced.
Compounds:
- H(+) (MNXM1; mnx:PROTON), H, charge 1, SMILES [H+]
- O2 (MNXM735438; chebi:15379), O2, charge 0, SMILES O=O
- (2S)-naringenin (MNXM738152; chebi:17846), C15H12O5, charge 0, SMILES O=C1C[C@@H](C2=CC=C(O)C=C2)OC2=CC(O)=CC(O)=C12
- NADPH (MNXM738702; chebi:57783), C21H26N7O17P3, charge -4, SMILES NC(=O)C1=CN([C@@H]2O[C@H](COP(=O)([O-])OP(=O)([O-])OC[C@H]3O[C@@H](N4C=NC5=C4N=CN=C5N)[C@H](OP(=O)([O-])[O-])[C@@H]3O)[C@@H](O)[C@H]2O)C=CC1
- (2R,3S)-2,4',5,7-tetrahydroxyisoflavanone (MNXM2322; metacycM:CPD-3161), C15H12O6, charge 0, SMILES O=C1C2=C(O)C=C(O)C=C2O[C@@H](O)[C@@H]1C1=CC=C(O)C=C1
- NADP(+) (MNXM5; chebi:58349), C21H25N7O17P3, charge -3, SMILES NC(=O)C1=CC=C[N+]([C@@H]2O[C@H](COP(=O)([O-])OP(=O)([O-])OC[C@H]3O[C@@H](N4C=NC5=C4N=CN=C5N)[C@H](OP(=O)([O-])[O-])[C@@H]3O)[C@@H](O)[C@H]2O)=C1
- H2O (WATER; mnx:WATER), H2O, charge 0, SMILES [H]O[H]
EC numbers: 1.14.13.86 (Transferred entry: 1.14.13.136)

The same reaction in each source database:
- ModelSEED rxn07592 (naringenin,NADPH:oxygen oxidoreductase (isoflavanone-forming); R07778): NADPH + O2 + H+ + Naringenin = H2O + NADP + 2-Hydroxy-2,3-dihydrogenistein
